MNXR119394: isoepoxydon synthase

Reaction: isoepoxydon = 2,5-dihydroxybenzaldehyde + H2O
Mass and charge balanced.
Compounds:
- isoepoxydon (MNXM148289; chebi:145109), C7H8O4, charge 0, SMILES O=C1C(CO)=C[C@H](O)[C@H]2O[C@@H]12
- 2,5-dihydroxybenzaldehyde (MNXM4270; chebi:28508), C7H6O3, charge 0, SMILES O=CC1=CC(O)=CC=C1O
- H2O (WATER; mnx:WATER), H2O, charge 0, SMILES [H]O[H]

The same reaction in each source database:
- MetaCyc RXN-15480 (isoepoxydon synthase): gentisaldehyde + H2O => isoepoxydon
- ModelSEED rxn42192 (isoepoxydon synthase): H2O + Gentisate aldehyde = (4S,5R,6R)-5,6-epoxy-4-hydroxy-2-hydroxymethylcyclohex-2-en-1-one
